N1a-N1b:*-C1a:C2c-C2c; N2a-N2b:*-C1a:C2c-C2c
KEGG reaction class RC03391 (atom-type changes at the reaction centre, the different atoms and the matched atoms)

## Substrate-product pairs
Protein-L-arginine / Protein N(omega),N(omega)'-dimethyl-L-arginine

## Reactions
2 S-Adenosyl-L-methionine + Protein-L-arginine <=> 2 S-Adenosyl-L-homocysteine + Protein N(omega),N(omega)'-dimethyl-L-arginine (R11220)

## Orthologs
type II protein arginine methyltransferase [EC:2.1.1.320] (K02516)
type II protein arginine methyltransferase [EC:2.1.1.320] (K19737)
